Pathway figure: Methionine metabolism: transmethylation pathway
Paper: S-ADENOSYLMETHIONINE IN LIVER HEALTH, INJURY, AND CANCER. Shelly C. Lu, et al. Physiol Rev. ;92(4):1515-1542. PMC3698976, F2
Candidate Homo sapiens genes, from OCR of the figure and alias matching: BHMT, HLA-DRB1, MTHFR, AHCY

Caption: Methionine metabolism: transmethylation pathway. Methionine adenosyltransferase (MAT) catalyzes the conversion of methionine and ATP into AdoMet. In transmethylation reactions, AdoMet donates its methyl group to a large variety of acceptor molecules (X) in reactions catalyzed by methyl transferases (MTs). AdoMet-dependent methylation reactions yield AdoHcy as a byproduct. AdoHcy cellular content is regulated by the enzyme AdoHcy hydrolase (AHCY), which reversibly cleaves this molecule into adenosine and homocysteine. Remethylation of homocysteine to form methionine occurs by two enzymes: methionine synthase (MS), which requires normal levels of folate and vitamin B12, and betaine homocysteine methyltransferase (BHMT), which requires betaine, a metabolite of choline. MS-catalyzed homocysteine remethylation requires 5-methyltetrahydrofolate (5-MTHF), which is derived from 5,10-methylenetetrahydrofolate (5,10-MTHF) in a reaction catalyzed by methylenetetrahydrofolate reductase (MTHFR). 5-MTHF is then converted to tetrahydrofolate (THF) as it donates its methyl group and THF is converted to 5,10-MTHF to complete the folate cycle.
